Pathway figure: Integrating chemical mutagenesis and whole genome sequencing as a platform for forward and reverse genetic analysis of Chlamydia
Paper: Integrating chemical mutagenesis and whole genome sequencing as a platform for forward and reverse genetic analysis of Chlamydia. Marcela Kokes, et al. Cell Host Microbe. ;17(5):716-725. PMC4418230, F2
Possible Homo sapiens genes, matched automatically to the figure's text: SDHB, ENO3, ENO1, SDHA, P4HB, PRKG1, RPIA, ENO2, SSB, ENO4, NR1H2

Caption: (A–C) The LGV C. t central carbon metabolic network. The distribution of all synonymous (green), neutral (yellow), non-neutral (orange), and nonsense (red) bearing alleles is depicted for each ORF in the network. Distributions are normalized to total number of SNV bearing alleles identified per ORF. All ORFs with observed nonsense alleles are shaded in light red. (A) Production and break down of branched glycogen is not necessary as LGV C. t tolerates nonsense mutations in glgB and glgX. (B) The presence of a nonsense mutation in pgi suggests that the pentose phosphate pathway is sufficient to circumvent loss of fructose-6-phosphate production when the EMP pathway (Glycolysis) is blocked. (C) Nonsense mutations in glt and sucA suggest that LGV biovars can sustain metabolic activity with a severely curtailed TCA cycle. The TCA cycle is further truncated due the presence of a fumC (dashed box) pseudogene. All compounds imported from the host are shown in blue. (D) LGV C. t biovars can tolerate defects in their DNA mismatch repair machinery as suggested by the presence of nonsense bearing alleles in mutS and mutL. (E) Defects in the nucleotide excision repair pathway are also tolerated as evidenced by the presence of nonsense bearing alleles in uvrA and uvrC.
